Novel Genes and Pathways Modulated by Syndecan-1: Implications for the Proliferation and Cell-Cycle Regulation of Malignant Mesothelioma Cells
Novel Genes and Pathways Modulated by Syndecan-1: Implications for the Proliferation and Cell-Cycle Regulation of Malignant Mesothelioma Cells. Tünde Szatmári, et al. PLoS One. 2012;7(10):e48091. PMC3483307, F5

The figure summarizes the most important findings related to syndecan-1 overexpression. Green, red and gray boxes respectively show downregulated, upregulated and unaffected genes by syndecan-1 overexpression. Color intensity is proportional with fold change (FC): dark red and dark green correspond to a FC≥9, red and green correspond to a FC<9 and FC≥2, light red and green correspond to a FC<2 and FC≥1.5. Syndecan-1 acts on several growth-factor related pathways at multiple levels as illustrated by the TGF-beta pathway. The elements of JAK-STAT pathway are enhanced. The expression of growth factor receptors is mainly overexpressed. The MAPK cascade is perturbed at different points, receiving both direct and indirect signals, collectively leading to alterations of various transcription factors and cellular responses such as proliferation and cell-cycle regulation.

Text mining of the figure suggests these Homo sapiens genes: DCN, TGFBR1, LUM, TGFA, SMAD2, SMAD3, CDK2, BGN, MAP2K3, SULF1, RELB, HS2ST1, NFKBIA, GRB2, MYC, EGF, EGFR, FOS, DUSP6, DUSP22, JUND
